3,4-dihydroxybenzoate biosynthesis in Podospora anserina (strain S / ATCC MYA-4624 / DSM 980 / FGSC 10383) (Pleurage anserina)

Class: Aromatic compound metabolism

Sub-pathway: 3,4-dihydroxybenzoate from 3-dehydroquinate
Step 1 of 2: Catabolic 3-dehydroquinase, gene qutE (Pa_5_5130), UniProt Q86ZM3, EC 4.2.1.10
  3-dehydroquinate = 3-dehydroshikimate + H2O [RHEA:21096]
  Function: Is involved in the catabolism of quinate. Allows the utilization of quinate as carbon source via the beta-ketoadipate pathway.
  Evidence for the pathway: by sequence model
